IL17F
Organism: Homo sapiens
Protein name: Interleukin-17F

Receptors in cell-cell communication lists:
IL17RA (Interleukin-17 receptor A): listed by Baccin 2019 (via LIANA), CellTalkDB, ConnectomeDB2025, EMBRACE (via LIANA), Guide to Pharmacology (via LIANA), LRdb, NicheNet v1, NicheNet v2, OmniPath ligrecextra, Qiao 2014, Ramilowski 2015, connectomeDB2020, iTALK; secreted ligand; literature supported; stimulation; cytokine; PMID 18684971, 28827714, 19838198
IL17RA+IL17RC: listed by CellChatDB (via LIANA), CellChatDB v2, CellPhoneDB (via LIANA), CellPhoneDB v5, Cellinker (via LIANA), ICELLNET (via LIANA), ICELLNET v2, OmniPath ligrecextra; IL17 signalling; secreted signaling; KEGG: hsa04060; Signaling by Interleukin; ligand-receptor; Cytokine: IL17 family; PMID 24011563, 19838198, 25204502
IL17RC (Interleukin-17 receptor C): listed by CellTalkDB, ConnectomeDB2025, Guide to Pharmacology (via LIANA), LRdb, NicheNet v1, NicheNet v2, OmniPath ligrecextra, Qiao 2014; stimulation; PMID 28827714, 18684971, 32187518, 19838198, 17911633
RHO (Rhodopsin): listed by NicheNet v1; predicted